Masoprocol Drug Metabolism Action Pathway (PW144310)

Organism: Homo sapiens
Category: Drug Action

Compounds and other labels in the diagram:
Masoprocol